a 2-carboxy-CoA (cpd44772) in ModelSEED biochemistry

formula C26H36N7O19P3RS, charge -5; SMILES *CCC(C(=O)[O-])C(=O)SCCNC(=O)CCNC(=O)[C@H](O)C(C)(C)COP(=O)([O-])OP(=O)([O-])OC[C@H]1O[C@@H](n2cnc3c(N)ncnc32)[C@H](O)[C@@H]1OP(=O)([O-])[O-]

MetaCyc 2-Carboxy-Acyl-CoAs

Consumed in:
- NADP + a 2-carboxy-CoA <=> NADPH + CO2 + TRANS-D2-ENOYL-COA (rxn57459)
- H+ + a 2-carboxy-CoA + a holo [AntD polyketide synthase] + antimycin intermediate 2-[AntC non-ribosomal peptide synthase] <=> CoA + CO2 + an [AntC non-ribosomal peptide synthase] + antimycin intermediate 3-[AntD polyketide synthase] (rxn58080)